Regulon: FixJ regulon
Species: Sinorhizobium meliloti 1021
Database: RegPrecise 3
Biological process: Oxidative stress response; Nitrogen fixation
Effector: Oxygen
Regulator family: LuxR
Regulator locus tag: SMa1138, SMa1139
Regulog: FixJ - Rhizobiales
Regulator type: Transcription factor
Regulation mode: activator (repressor)
Size: 4 genes in 2 operons
Method: comparative genomics reconstruction; positions are relative to the first gene's start codon

Regulated operons:
- fixKf-fixLf. Site: CGTTACACTCTGTTACA at -105 (score 5.6). Genes: fixKf (SMa1141): Nitrogen fixation and oxygen response transcriptional regulator FixKf, Crp family; fixLf (SMa1142): Two-component oxygen-sensor histidine kinase FixLf.
- fixJf-fixJf. Site: TGTAACAGAGTGTAACG at -40 (score 5.6). Genes: fixJf (SMa1139): Nitrogen fixation and oxygen response transcriptional regulator FixJf, LuxR family; fixJf (SMa1138): Nitrogen fixation and oxygen response transcriptional regulator FixJf, LuxR family.
